iJN678: Inositol phosphate metabolism
Organism: Synechocystis sp. PCC 6803
2 reactions and 3 genes.

1. Myo Inositol 1 phosphate synthase (MI1PS), EC 5.5.1.4
   D-Glucose 6-phosphate => 1D-myo-Inositol 1-phosphate  (cytosol)
   Genes: sll1722 or ilvB
   MetaNetX MNXR101571

2. Myo-inositol 1-phosphatase (MI1PP), EC 3.1.3.25
   H2O + 1D-myo-Inositol 1-phosphate => Myo-Inositol + Phosphate  (cytosol)
   Genes: suhB
   Rhea 27670, 27671; KEGG R01185; MetaNetX MNXR101570